Organism: Homo sapiens
EC: 2.3.1.255
Specific function: In complex with NAA15, displays alpha (N-terminal) acetyltransferase activity. Without NAA15, displays epsilon (internal) acetyltransferase activity towards HIF1A, thereby promoting its degradation. Represses MYLK kinase activity by acetylation, and thus represses tumor cell migration.

## Reactions
Acetyl-CoA+peptide = N(alpha)-acetylpeptide + Coenzyme A (experimental data)

## Associated metabolites
Acetyl-CoA; Coenzyme A

## Gene Ontology
Biological process: N-terminal protein amino acid acetylation; DNA packaging; internal protein amino acid acetylation
Cellular component: cytoplasm; nucleus
Molecular function: N-acetyltransferase activity; peptide alpha-N-acetyltransferase activity

Protein: N-alpha-acetyltransferase 10 (gene NAA10, UniProt P41227, HMDBP11843, locus Xq28); also called N-terminal acetyltransferase complex ARD1 subunit homolog A, NatA catalytic subunit